Organism: Salmonella newport (strain SL254)

Member: Phospho-N-acetylmuramoyl-pentapeptide-transferase, gene mraY (SNSL254_A0137), UniProt B4SU47, EC 2.7.8.13
  UDP-N-acetyl-alpha-D-muramoyl-L-alanyl-gamma-D-glutamyl-meso-2,6-diaminopimeloyl-D-alanyl-D-alanine + di-trans,octa-cis-undecaprenyl phosphate = di-trans,octa-cis-undecaprenyl diphospho-N-acetyl-alpha-D-muramoyl-L-alanyl-D-glutamyl-meso-2,6-diaminopimeloyl-D-alanyl-D-alanine + UMP [RHEA:28386]
  Cofactors: Mg(2+)
  Location: Cell inner membrane; Multi-pass membrane protein
  Function: Catalyzes the initial step of the lipid cycle reactions in the biosynthesis of the cell wall peptidoglycan: transfers peptidoglycan precursor phospho-MurNAc-pentapeptide from UDP-MurNAc-pentapeptide onto the lipid carrier undecaprenyl phosphate, yielding undecaprenyl-pyrophosphoryl-MurNAc-pentapeptide, known as lipid I.
  Evidence for the pathway: by sequence model
Member: Biosynthetic peptidoglycan transglycosylase, gene mtgA (SNSL254_A3587), UniProt B4T739, EC 2.4.99.28
  [GlcNAc-(1->4)-Mur2Ac(oyl-L-Ala-gamma-D-Glu-L-Lys-D-Ala-D-Ala)](n)-di-trans,octa-cis-undecaprenyl diphosphate + beta-D-GlcNAc-(1->4)-Mur2Ac(oyl-L-Ala-gamma-D-Glu-L-Lys-D-Ala-D-Ala)-di-trans,octa-cis-undecaprenyl diphosphate = [GlcNAc-(1->4)-Mur2Ac(oyl-L-Ala-gamma-D-Glu-L-Lys-D-Ala-D-Ala)](n+1)-di-trans,octa-cis-undecaprenyl diphosphate + di-trans,octa-cis-undecaprenyl diphosphate + H(+) [RHEA:23708]
  Location: Cell inner membrane; Single-pass membrane protein
  Function: Peptidoglycan polymerase that catalyzes glycan chain elongation from lipid-linked precursors.
  Evidence for the pathway: by sequence model
Member: UDP-N-acetylglucosamine 1-carboxyvinyltransferase, gene murA (SNSL254_A3568), UniProt B4T720, EC 2.5.1.7
  phosphoenolpyruvate + UDP-N-acetyl-alpha-D-glucosamine = UDP-N-acetyl-3-O-(1-carboxyvinyl)-alpha-D-glucosamine + phosphate [RHEA:18681]
  Location: Cytoplasm
  Evidence for the pathway: by sequence model
Member: UDP-N-acetylmuramate--L-alanine ligase, gene murC (SNSL254_A0141), UniProt B4SU51, EC 6.3.2.8
  UDP-N-acetyl-alpha-D-muramate + L-alanine + ATP = UDP-N-acetyl-alpha-D-muramoyl-L-alanine + ADP + phosphate + H(+) [RHEA:23372]
  Location: Cytoplasm
  Evidence for the pathway: by sequence model
Member: UDP-N-acetylglucosamine--N-acetylmuramyl-(pentapeptide) pyrophosphoryl-undecaprenol N-acetylglucosamine transferase, gene murG (SNSL254_A0140), UniProt B4SU50, EC 2.4.1.227
  di-trans,octa-cis-undecaprenyl diphospho-N-acetyl-alpha-D-muramoyl-L-alanyl-D-glutamyl-meso-2,6-diaminopimeloyl-D-alanyl-D-alanine + UDP-N-acetyl-alpha-D-glucosamine = di-trans,octa-cis-undecaprenyl diphospho-[N-acetyl-alpha-D-glucosaminyl-(1->4)]-N-acetyl-alpha-D-muramoyl-L-alanyl-D-glutamyl-meso-2,6-diaminopimeloyl-D-alanyl-D-alanine + UDP + H(+) [RHEA:31227]
  Location: Cell inner membrane; Peripheral membrane protein; Cytoplasmic side
  Evidence for the pathway: by sequence model

Pathway: peptidoglycan biosynthesis (cell wall biogenesis) in Salmonella newport (strain SL254).
